Mbd4 (MGI:MGI:1333850)
GO-CAM causal activity model. Organism: Mus musculus.

Annotated activities:
- Mbd4 has DNA binding [direct assay: PMID 9774669]
- Mbd4 acts causally upstream of or within mitotic G2 DNA damage checkpoint signaling (occurs in fibroblast) [mutant phenotype: PMID 14614141]
- Mbd4 acts causally upstream of or within DNA damage response [mutant phenotype: PMID 14562041]
- Mbd4 acts causally upstream of or within response to radiation [mutant phenotype: PMID 14562041]
- Mbd4 acts causally upstream of or within intrinsic apoptotic signaling pathway in response to DNA damage [mutant phenotype: PMID 14562041]
- Mbd4 acts causally upstream of or within obsolete DNA methylation [author statement supported by traceable reference: PMID 11336497]
- Mbd4 has pyrimidine-specific mismatch base pair DNA N-glycosylase activity [sequence orthology: GO_REF:0000008]
Other statements:
- Mbd4 (located in chromatin) [direct assay: PMID 9774669]
- Mbd4 (located in cytoplasm) [direct assay: PMID 17546630]
- Mbd4 (located in nucleus) [direct assay: PMID 9774669]